Organism: Mus musculus
Source: UbiBrowser, known E3 ligase substrates

Substrates (1):
- Epor (erythropoietin receptor): PMID 22199232

E3 family: UBOX
E3 ubiquitin ligase: Nosip (nitric oxide synthase interacting protein)
